(1->6)-beta-D-Galactosylgalactogen
KEGG compound C04034
Also called: 1,6-beta-D-Galactosylgalactogen

[Properties]
- Formula: C12H22O11(C12H20O10)n

[Reactions]
- UDP-alpha-D-galactose + Galactogen <=> UDP + (1->6)-beta-D-Galactosylgalactogen (R03679, EC 2.4.1.205)

[Cross-references]
- PubChem: 6738
- ChEBI: 17914
